Equation: [5-(aminomethyl)-3-furyl]methyl phosphate + ATP = [5-(aminomethyl)furan-3-yl]methyl diphosphate + ADP
Left side:
- [5-(aminomethyl)-3-furyl]methyl phosphate [[5-(ammoniomethyl)-3-furyl]methyl phosphate(1−)]: CHEBI:83431; formula C6H9NO5P, charge -1; SMILES [NH3+]Cc1cc(COP(=O)([O-])[O-])co1
- ATP [ATP(4−)]: CHEBI:30616; formula C10H12N5O13P3, charge -4; SMILES Nc1ncnc2c1ncn2[C@@H]1O[C@H](COP(=O)([O-])OP(=O)([O-])OP(=O)([O-])[O-])[C@@H](O)[C@H]1O
Right side:
- [5-(aminomethyl)furan-3-yl]methyl diphosphate [[5-(ammoniomethyl)-3-furyl]methyl diphosphate(2−)]: CHEBI:88054; formula C6H9NO8P2, charge -2; SMILES [NH3+]Cc1cc(COP(=O)([O-])OP(=O)([O-])[O-])co1
- ADP [ADP(3−)]: CHEBI:456216; formula C10H12N5O10P2, charge -3; SMILES Nc1ncnc2c1ncn2[C@@H]1O[C@H](COP(=O)([O-])OP(=O)([O-])[O-])[C@@H](O)[C@H]1O
Reaction SMILES (left to right): [NH3+]CC1=CC(COP(=O)([O-])[O-])=CO1.NC1=NC=NC2=C1N=CN2[C@@H]1O[C@H](COP(=O)([O-])OP(=O)([O-])OP(=O)([O-])[O-])[C@@H](O)[C@H]1O>>[NH3+]CC1=CC(COP(=O)([O-])OP(=O)([O-])[O-])=CO1.NC1=NC=NC2=C1N=CN2[C@@H]1O[C@H](COP(=O)([O-])OP(=O)([O-])[O-])[C@@H](O)[C@H]1O
Status: approved, chemically balanced.

Enzymes curated in Swiss-Prot (1 proteins, 1 organisms):
- Methanocaldococcus jannaschii (strain ATCC 43067 / DSM 2661 / JAL-1 / JCM 10045 / NBRC 100440) (Methanococcus jannaschii): mfnE (Q57900; experimental; PMID:26100040)

Literature: PMID:26100040

Enzyme classification: EC 2.7.4.31, [5-(aminomethyl)furan-3-yl]methyl phosphate kinase
Cross-references: MetaCyc RXN-15944; KEGG R11039
Rhea entry RHEA:47836.
